Dual regulation of fatty acid synthase (FASN) expression by O-GlcNAc transferase (OGT) and mTOR pathway in proliferating liver cancer cells.
Source: Biofactoid, through Pathway Commons. Organism: Homo sapiens.
Genes (2): FASN, MTOR
Small molecules (3): C75; elemental lanthanum; sirolimus
The pairs below are inferred automatically from reactions and complexes. Any citations are for those, not for the pair itself.

Network:
- elemental lanthanum affects FASN, MTOR.
- C75 affects FASN.
- sirolimus affects MTOR [PMID 11602639, 15050414, 15782132, 15806154, 16283513, 17510244 and 62 more].
- Each of FASN, MTOR controls production of elemental lanthanum.